Proteasomal degradation of phosphorylated tyrosine hydroxylase (pSer40-TH)
Degradation of Tyrosine Hydroxylase by the Ubiquitin-Proteasome System in the Pathogenesis of Parkinson’s Disease and Dopa-Responsive Dystonia. Ichiro Kawahata, et al. Int J Mol Sci. 2020 Jun;21(11):3779. PMC7312529, F2

Schematic model of the proteasomal degradation of phosphorylated tyrosine hydroxylase (pSer40-TH). The degradation pathway is indicated in A, and the accumulation pathway to form insoluble aggregates is shown in B. pSer40-TH, tyrosine hydroxylase phosphorylated at serine 40 residue; cAMP, cyclic adenosine monophosphate; PKA, cAMP-dependent protein kinase; PP2A, protein phosphatase 2a.
